Reaction: 2 ATP + 2 H2O + 2 Glutamine + Cobyrinate <-> 2 ADP + 2 Phosphate + 2 Glutamate + Cobyrinate a,c-diamide (SABIO-RK)
MetaNetX Reaction: MNXR132877

Salmonella typhimurium: Acid-D-ammonia (or amine) ligases (amide synthases) (EC 6.3.1), cbiA (P29946). Source: Mechanism of Cobyrinic Acid a,c-diamide Synthetase from Salmonella typhimurium LT2 (PMID 15311923).
  - ATP + H2O + Cobyrinate + Glutamine => Glutamate + Phosphate + ADP + Cobyrinate a,c-diamide; rate law Michaelis-Menten; pH 7.7, 30 °C; concentration(unknown compound) 0.024 to 0.096 mg/ml, concentration(ATP) 0.002 M, Km(ATP) 2.7e-06 ± 4e-07 M, kcat 0.13 ± 0.03 s^-1
  - H2O + Glutamine + Cobyrinate + ATP => Phosphate + ADP + Cobyrinate a,c-diamide + Glutamate
  - H2O + Cobyrinate + ATP + Glutamine => Phosphate + ADP + Cobyrinate a,c-diamide + Glutamate; rate law Michaelis-Menten; pH 7.7, 30 °C; kcat 1.2 ± 0.1 s^-1, concentration(Glutamine) 0 to 0.04 M, Km(Glutamine) 0.049 ± 0.004 M, concentration(unknown compound) 0.024 to 0.096 mg/ml
  - Glutamine + H2O + Cobyrinate + ATP => Phosphate + Glutamate + ADP + Cobyrinate a,c-diamide; rate law Michaelis-Menten; pH 7.7, 30 °C; concentration(Cobyrinate a,c-diamide) 2.5e-05 M, Km(Cobyrinate a,c-diamide) 7.4e-07 ± 9e-08 M, concentration(unknown compound) 0.024 to 0.096 mg/ml, kcat 0.16 ± 0.01 s^-1
  - Glutamine + Cobyrinate + H2O + ATP => Phosphate + Glutamate + Cobyrinate a,c-diamide + ADP; rate law Michaelis-Menten; pH 7.7, 30 °C; Km(Glutamine) 5.3e-05 ± 5e-06 M, kcat 0.16 ± 0.04 s^-1, concentration(Glutamine) 0.004 M, concentration(unknown compound) 0.024 to 0.096 mg/ml
  - Glutamine + ATP + Cobyrinate + H2O => Cobyrinate a,c-diamide + Glutamate + ADP + Phosphate
  - H2O + Glutamine + ATP + Cobyrinate => ADP + Cobyrinate a,c-diamide + Glutamate + Phosphate
  - Cobyrinate + Glutamine + H2O + ATP => Cobyrinate a,c-diamide + ADP + Glutamate + Phosphate
  - H2O + ATP + Glutamine + Cobyrinate => Phosphate + ADP + Cobyrinate a,c-diamide + Glutamate
  - Cobyrinate + H2O + ATP + Glutamine => ADP + Phosphate + Glutamate + Cobyrinate a,c-diamide
  - ATP + Cobyrinate + Glutamine + H2O => ADP + Phosphate + Cobyrinate a,c-diamide + Glutamate
  - H2O + ATP + Cobyrinate + Glutamine => Phosphate + ADP + Glutamate + Cobyrinate a,c-diamide
  - Cobyrinate + ATP + H2O + Glutamine => Phosphate + ADP + Glutamate + Cobyrinate a,c-diamide
  - H2O + Glutamine + Cobyrinate + ATP => Phosphate + Glutamate + Cobyrinate a,c-diamide + ADP
  - Glutamine + H2O + Cobyrinate + ATP => ADP + Phosphate + Glutamate + Cobyrinate a,c-diamide
  - H2O + ATP + Cobyrinate + Glutamine => Cobyrinate a,c-diamide + ADP + Phosphate + Glutamate
  - ATP + Cobyrinate + Glutamine + H2O => ADP + Cobyrinate a,c-diamide + Glutamate + Phosphate
  - ATP + Cobyrinate + H2O + Glutamine => Cobyrinate a,c-diamide + Glutamate + ADP + Phosphate
  - Cobyrinate + ATP + H2O + Glutamine => Cobyrinate a,c-diamide + Phosphate + ADP + Glutamate
  - Cobyrinate + ATP + H2O + Glutamine => ADP + Phosphate + Glutamate + Cobyrinate a,c-diamide
  - Cobyrinate + Glutamine + ATP + H2O => Cobyrinate a,c-diamide + Phosphate + ADP + Glutamate
  - Cobyrinate + H2O + Glutamine + ATP => Phosphate + Glutamate + Cobyrinate a,c-diamide + ADP
  - H2O + Cobyrinate + ATP + Glutamine => Glutamate + Cobyrinate a,c-diamide + Phosphate + ADP
  - H2O + Glutamine + Cobyrinate + ATP => ADP + Cobyrinate a,c-diamide + Glutamate + Phosphate
  - Cobyrinate + Glutamine + H2O + ATP => Cobyrinate a,c-diamide + Phosphate + ADP + Glutamate
  - ATP + H2O + Glutamine + Cobyrinate => ADP + Phosphate + Cobyrinate a,c-diamide + Glutamate
  - Glutamine + ATP + Cobyrinate + H2O => Glutamate + Phosphate + Cobyrinate a,c-diamide + ADP
  - Cobyrinate + H2O + ATP + Glutamine => Glutamate + ADP + Phosphate + Cobyrinate a,c-diamide; rate law Michaelis-Menten; pH 7.7, 30 °C; concentration(Glutamine) 0 to 0.04 M, kcat 1.2 ± 0.1 s^-1, Km(Glutamine) 0.025 ± 0.002 M, concentration(unknown compound) 0.024 to 0.096 mg/ml, concentration(ATP) 0.002 M
  - Glutamine + Cobyrinate + H2O + ATP => Phosphate + Cobyrinate a,c-diamide + ADP + Glutamate; rate law Michaelis-Menten; pH 7.7, 30 °C; concentration(Glutamine) 0 to 0.04 M, concentration(Cobyrinate a,c-diamide) 2.5e-05 M, Km(Glutamine) 0.0026 ± 0.0001 M, concentration(unknown compound) 0.024 to 0.096 mg/ml, kcat 2.6 ± 0.2 s^-1
  - H2O + Cobyrinate + Glutamine + ATP => Cobyrinate a,c-diamide + Phosphate + Glutamate + ADP; rate law Michaelis-Menten; pH 7.7, 30 °C; kcat 1.2 ± 0.1 s^-1, concentration(Cobyrinate a,c-diamide) 2.5e-05 M, Km(Glutamine) 0.00018 ± 4e-05 M, concentration(Glutamine) 0 to 0.04 M, concentration(ATP) 0.002 M, concentration(unknown compound) 0.024 to 0.096 mg/ml